LDHA: pathway-derived functional interactions
Reactome functional interaction network. Organism: Homo sapiens.

- LDHA inhibits (-) [inhibition, same complex] LDHB.
- LDHA inhibits (-) [inhibition] LDHC.
- LDHA is acted on by [catalysis] ARMC8, GID4, GID8, MAEA, MKLN1, RANBP9, RMND5A, RMND5B, WDR26.
- LDHA is acted on by [expression control] ATF1, CREB1, HIF1A, MYC, SP1, TCF12.
- LDHA is functionally linked, without direction, to [shared input] RPS27A, UBA52, UBB, UBC.